MNXR201785: reaction in the MetaNetX namespace

Reaction: 2 hydrogencarbonate (MNXM1094693) [side 1] + Na(+) (MNXM27) [side 1] + chloride (MNXM735978) [side 2] = 2 hydrogencarbonate (MNXM1094693) [side 2] + Na(+) (MNXM27) [side 2] + chloride (MNXM735978) [side 1]
Mass and charge balanced. Transport between compartments.

The same reaction in each source database:
- Rhea 72739: 2 hydrogencarbonate(out) + chloride(in) + Na(+)(out) = 2 hydrogencarbonate(in) + chloride(out) + Na(+)(in)
